One subsystem of papla-GEM, a genome-scale metabolic model of Papiliotrema laurentii: 2 reactions.

1. linoleate transport, cytoplasm-cell envelope
   linoleate [cytoplasm] <-> linoleate [cell envelope]

2. linolenate transport, cytoplasm-cell envelope
   linolenate [cytoplasm] <-> linolenate [cell envelope]

Subsystem: Transport between c and ce